SynGO synapse annotation of Chrna3
Organism: Mus musculus
Type: Gene Ontology causal activity model
Rationale: Literal: "At the cell surface, the immunoreaction product for the four nAChR subunits was found associated with the postsynaptic specializations of several synapses established on the soma and dendrites of the ganglionic neurons. Figures 2C (wild-type) and 2D (mdx) show two postsynaptic apparatus immunopositive for the alpha7 and beta2 subunits, respectively." Note: - With "the four nAChR subunits" the authors mean alpha3, alpha7, beta2 and beta4. - Images of immuno-EM data for alpha3 and beta4 is not included in the paper figures (data not shown). Experimental description: "Wild-type and mdx mice were anaesthetized with ether and killed by decapitation..."
Gene products: Chrna3

Annotated activities:
1. activity of Chrna3 [electron microscopy, immunodetection assay: PMID 12079404]
   occurs in: postsynaptic specialization membrane (part of cholinergic synapse (part of superior cervical ganglion)) [PMID 12079404]